anthocyanidin acylglucoside and acylsambubioside biosynthesis (part 1 of 2)

Organisms with evidence: Arabidopsis thaliana, Matthiola incana
Source: PlantCyc 17.0

Reactions in order (part 1 of 2):
1. cyanidin-3-O-β-D-glucoside + UDP-α-D-xylose => cyanidin 3-O-β-D-sambubioside + UDP + H+ (EC 2.4.2.51; RXN-15326)
   enzyme: cyanidin 3-O-glucoside 2-O"-xylosyltransferase [Arabidopsis thaliana], encoded by UGT79B1; evidence: PMID 21899608. Note: Utilizing independent component analysis (ICA) and transcriptome coexpression analyses identified candidate genes for anthocyanin modification and biosynthesis in Arabidopsis thaliana. The gene At5g54060 was found to encode for a anthocyanidin/flavonol 3-O-glucoside 2"-O-xylosyltransferase (UGT79B1). The function as cyanidin 3-O-glucoside 2"-O-xylosyltransferase was confirmed in vivo by using transposon-tagged lines of Arabidopsis, i.e. ugt79B1 which had the gene knocked out and showed no accumulation of anthocyanins. The phenotype of ugt79B1 could be complemented by transforming the lines with the UGT79B1 gene. The cyanidin 3-O-glucoside 2"-O-xylosyltransferase function was also tested in vitro as recombinant expressed protein in E. coli and the conversion of cyanidin-3-O-β-D-glucoside to cyanidin 3-O-[2"-O-(xylosyl) glucoside with UDP-α-D-xylose as the only accepted sugar donor demonstrated.
   enzyme: cyanidin 3-O-glucoside 2''-O-xylosyltransferase [Matthiola incana], gene not recorded (protein anthocyanidin 3-O-glucoside 2''-O-xylosyltransferase); inhibited by copper sulfate, iron(II) sulfate, zinc dichloride, 2-methoxyethanol, cobalt chloride. Note: The enzymatic activity of an anthocyanidin 3-O-glucoside 2''-O-xylosyltransferase was detected in petals of Matthiola incana (genetic line 06). It could be shown that the anthocyanidin 3-O-glucoside 2''-O-xylosyltransferase was able to transfer the xylosyl moiety to the 2"-position of the glucose attached to 3-C of the anthocyanidin C-ring. The unpurified protein was able to convert cyanidin-3-O-β-D-glucoside to cyanidin 3-O-β-D-sambubioside with a specific activity of 0.03 umol/mg/min. The enzyme exhibited the same efficiency towards pelargonidin-3-O-β-D-glucoside and delphinidin-3-O-β-D-glucoside forming pelargonidin 3-O-β-D-sambubioside and delphinidin 3-O-β-D-sambubioside, respectively. However, only cyanidin- and pelargonidin 3-O-glucoside and sambubioside as well as their acylated derivatives have been shown to occur in the various genetic lines of Matthiola incana [PMID 8722092, 7766384]. The anthocyanidin 3-O-glucoside 2''-O-xylosyltransferase from Matthiola incana only accepted UDP-α-D-xylose as sugar donor and 3-O-glucosylated and acylated anthocyanidins as substrates. The enzyme activity and accumulation of anthocyanidin 3-O sambubioside in developing flowers runs in parallel underlining the molecular function of the protein. The highest activity was observed at stage 4 (petals unrolled but not yet unfolded - ) and declined steadily from there to stage 8 (old and flaccid flower) indicating further metabolism of the formed anthocyanidin 3-O-sambubioside.
2. cyanidin 3-O-β-D-sambubioside + (E)-caffeoyl-CoA + H+ => cyanidin 3-O-β-D-(caffeoyl)-sambubioside + coenzyme A (EC 2.3.1; RXN-16784)
   enzyme: cyanidin 3-O-sambubioside 6''-O-caffeoyltransferase [Matthiola incana], gene not recorded (protein anthocyanidin glucoside 6''-O-acyltransferase); inhibited by calcium chloride, zinc sulfate, p-chloromercuribenzoate, zinc dichloride, iron(II) sulfate, copper sulfate. Note: The enzymatic activity of an anthocyanidin 3-O-glucoside and 3-O-sambubioside 6''-O-acyltransferase was detected in petals of Matthiola incana in genetic lines possessing the wildtype allele u+. The protein was extracted from petals of Matthiola incana (genetic line 06) and subjected to biochemical assays. It could be shown that the anthocyanidin 3-O-glucoside/3-O-sambubioside 6''-O-acyltransferase catalyzed the transfer of either 4-coumarate or trans-caffeate from the corresponding acyl-CoA donors to the 6''-position of the 3-O-glucose moiety of either pelargonidin-3-O-β-D-glucoside or cyanidin-3-O-β-D-glucoside, forming pelargonidin 3-O-β-D-p-coumaroylglucoside, pelargonidin 3-O-β-D-caffeoylglucoside and cyanidin 3-O-β-D-p-coumaroylglucoside and cyanidin 3-O-β-D-caffeoylglucoside, respectively. In addition and with comparable efficiency anthocyanidin 3-O-sambubioside, i.e. pelargonidin 3-O-β-D-sambubioside and cyanidin 3-O-β-D-sambubioside were accepted as substrates yielding pelargonidin 3-O-β-D-(p-coumaroyl)-sambubioside, pelargonidin 3-O-β-D-(caffeoyl)-sambubioside and cyanidin 3-O-β-D-(p-coumaroyl)-sambubioside and cyanidin 3-O-β-D-(caffeoyl)-sambubioside, respectively. In contrast, anthocyanidin 3,5-diglucoside or anthocyanidin 3-O-sambubioside 5-O-glucoside were not accepted as substrates. The molecular function of the anthocyanidin 3-O-glucoside and 3-O-sambubioside 6''-O-acyltransferase was supported by the observation that only genetic lines of Matthiola incana bearing the u+u+ wild type allele expressed acyltransferase activity and accumulated the corresponding acylated anthocyanidin 3-O-glucoside and - 3O-sambubioside in the flowers. The acyltransferase activity coincided with the accumulation pattern of the acylated anthocyanidine glucosides and reached its maximum between stage 4 (petals unrolled but not unfolded) and stage 5 (petals open).
3. cyanidin 3-O-β-D-sambubioside + (E)-4-coumaroyl-CoA + H+ => cyanidin 3-O-[6-O-(4-coumaroyl)]-β-D-sambubioside + coenzyme A (EC 2.3.1; RXN-15329)
   enzyme: cyanidin 3-O-glucoside-(2"-O-xyloside) 6"-O-acyltransferase [Arabidopsis thaliana], encoded by At1g03495; inhibited by sinapoyl-CoA; evidence: PMID 17425720. Note: Employing a functional genomics approach which focuses on BAHD genes coinciding with high anthocyanin accumulation under stress conditions (low phosphate, high sucrose) two genes encoding for aromatic anthocyanin acyltransferases have been identified in the genome of Arabidopsis thaliana. The genes were heterologously expressed in E. coli and biochemically characterized. It was shown in vitro that the gene At1g03495 (At3AT2) encoded an aromatic anthocyanin acyltransferase that could use 4-coumaryl-CoA as acyl donor and a variety of anthocyanidin 3-O-glycoside as substrates, e.g. cyanidin-3-O-β-D-glucoside to specifically transfer the acyl group to the 6"-position of the 3-O-glucoside to form the corresponding acylated anthocyanidins i.e. cyanidin 3-O-p-coumaroylglucoside. However, anthocyanidin 3,5-diglucoside were not a good acyl acceptor of 3AT2 indicating that the 5-O-glucosylation occurs after the coumarylation of the anthocyanide glycosides. The molecular function as an aromatic anthocyanidin acyltransferase was confirmed in vivo in transformed tobacco plants unable to produce aromatic acylated anthocyanidins where the expressed Arabidopsis 3AT2 formed cyanidin 3-O-p-coumaroylglucoside. 3AT2 was highly expressed in leaves.
   enzyme: cyanidin 3-O-glucoside-(2"-O-xyloside) 6"-O-acyltransferase [Arabidopsis thaliana], encoded by At1g03940; inhibited by sinapoyl-CoA; evidence: PMID 17425720. Note: Employing a functional genomics approach which focuses on BAHD genes coinciding with high anthocyanin accumulation under stress conditions (low phosphate, high sucrose) two genes encoding for aromatic anthocyanin acyltransferases have been identified in the genome of Arabidopsis thaliana. The genes were heterologously expressed in E. coli and biochemically characterized. It was shown in vitro that the gene At1g03940 (At3AT1) encoded an aromatic anthocyanin acyltransferase that could use 4-coumaryl-CoA as acyl donor and a variety of anthocyanidin 3-O-glycoside as substrates, e.g. cyanidin-3-O-β-D-glucoside to specifically transfer the acyl group to the 6"-position of the 3-O-glucoside to form the corresponding acylated anthocyanidins i.e. cyanidin 3-O-p-coumaroylglucoside. However, anthocyanidin 3,5-diglucoside were not a good acyl acceptor of 3AT1 indicating that the 5-O-glucosylation occurs after the coumarylation of the anthocyanide glycosides. The molecular function as an aromatic anthocyanidin acyltransferase was confirmed in vivo in transformed tobacco plants unable to produce aromatic acylated anthocyanidins where the expressed Arabidopsis 3AT1 formed cyanidin 3-O-p-coumaroylglucoside. 3AT1 was highly expressed in flowers, leaves and roots.
   enzyme: cyanidin 3-O-sambubioside 6''-O-p-coumaroyltransferase [Matthiola incana], gene not recorded (protein anthocyanidin glucoside 6''-O-acyltransferase); inhibited by calcium chloride, p-chloromercuribenzoate, copper sulfate, zinc sulfate, iron(II) sulfate, zinc dichloride. Note: The enzymatic activity of an anthocyanidin 3-O-glucoside and 3-O-sambubioside 6''-O-acyltransferase was detected in petals of Matthiola incana in genetic lines possessing the wildtype allele u+. The protein was extracted from petals of Matthiola incana (genetic line 06) and subjected to biochemical assays. It could be shown that the anthocyanidin 3-O-glucoside/3-O-sambubioside 6''-O-acyltransferase catalyzed the transfer of either 4-coumarate or trans-caffeate from the corresponding acyl-CoA donors to the 6''-position of the 3-O-glucose moiety of either pelargonidin-3-O-β-D-glucoside or cyanidin-3-O-β-D-glucoside, forming pelargonidin 3-O-β-D-p-coumaroylglucoside, pelargonidin 3-O-β-D-caffeoylglucoside and cyanidin 3-O-β-D-p-coumaroylglucoside and cyanidin 3-O-β-D-caffeoylglucoside, respectively. In addition and with comparable efficiency anthocyanidin 3-O-sambubioside, i.e. pelargonidin 3-O-β-D-sambubioside and cyanidin 3-O-β-D-sambubioside were accepted as substrates yielding pelargonidin 3-O-β-D-(p-coumaroyl)-sambubioside, pelargonidin 3-O-β-D-(caffeoyl)-sambubioside and cyanidin 3-O-β-D-(p-coumaroyl)-sambubioside and cyanidin 3-O-β-D-(caffeoyl)-sambubioside, respectively. In contrast, anthocyanidin 3,5-diglucoside or anthocyanidin 3-O-sambubioside 5-O-glucoside were not accepted as substrates. The molecular function of the anthocyanidin 3-O-glucoside and 3-O-sambubioside 6''-O-acyltransferase was supported by the observation that only genetic lines of Matthiola incana bearing the u+u+ wild type allele expressed acyltransferase activity and accumulated the corresponding acylated anthocyanidin 3-O-glucoside and - 3O-sambubioside in the flowers. The acyltransferase activity coincided with the accumulation pattern of the acylated anthocyanidine glucosides and reached its maximum between stage 4 (petals unrolled but not unfolded) and stage 5 (petals open).
   follows step 1
4. pelargonidin-3-O-β-D-glucoside + UDP-α-D-xylose => pelargonidin 3-O-β-D-sambubioside + UDP + H+ (EC 2.4.2.51; RXN-16777)
   enzyme: pelargonidin 3-O-glucoside 2''-O-xylosyltransferase [Matthiola incana], gene not recorded (protein anthocyanidin 3-O-glucoside 2''-O-xylosyltransferase). Note: The enzymatic activity of an anthocyanidin 3-O-glucoside 2''-O-xylosyltransferase was detected in petals of Matthiola incana (genetic line 06). It could be shown that the anthocyanidin 3-O-glucoside 2''-O-xylosyltransferase was able to transfer the xylosyl moiety to the 2"-position of the glucose attached to 3-C of the anthocyanidin C-ring. The unpurified protein was able to convert cyanidin-3-O-β-D-glucoside to cyanidin 3-O-β-D-sambubioside with a specific activity of 0.03 umol/mg/min. The enzyme exhibited the same efficiency towards pelargonidin-3-O-β-D-glucoside and delphinidin-3-O-β-D-glucoside forming pelargonidin 3-O-β-D-sambubioside and delphinidin 3-O-β-D-sambubioside, respectively. However, only cyanidin- and pelargonidin 3-O-glucoside and sambubioside as well as their acylated derivatives have been shown to occur in the various genetic lines of Matthiola incana [PMID 8722092, 7766384]. The anthocyanidin 3-O-glucoside 2''-O-xylosyltransferase from Matthiola incana only accepted UDP-α-D-xylose as sugar donor and 3-O-glucosylated and acylated anthocyanidins as substrates. The enzyme activity and accumulation of anthocyanidin 3-O sambubioside in developing flowers runs in parallel underlining the molecular function of the protein. The highest activity was observed at stage 4 (petals unrolled but not yet unfolded - ) and declined steadily from there to stage 8 (old and flaccid flower) indicating further metabolism of the formed anthocyanidin 3-O-sambubioside.
5. pelargonidin 3-O-β-D-sambubioside + (E)-caffeoyl-CoA + H+ => pelargonidin 3-O-β-D-(caffeoyl)-sambubioside + coenzyme A (EC 2.3.1; RXN-16782)
   enzyme: pelargonidin 3-O-glucoside 6''-O-caffeoyltransferase [Matthiola incana], gene not recorded (protein anthocyanidin glucoside 6''-O-acyltransferase); inhibited by p-chloromercuribenzoate, iron(II) sulfate, zinc sulfate, zinc dichloride, copper sulfate, calcium chloride. Note: The enzymatic activity of an anthocyanidin 3-O-glucoside and 3-O-sambubioside 6''-O-acyltransferase was detected in petals of Matthiola incana in genetic lines possessing the wildtype allele u+. The protein was extracted from petals of Matthiola incana (genetic line 06) and subjected to biochemical assays. It could be shown that the anthocyanidin 3-O-glucoside/3-O-sambubioside 6''-O-acyltransferase catalyzed the transfer of either 4-coumarate or trans-caffeate from the corresponding acyl-CoA donors to the 6''-position of the 3-O-glucose moiety of either pelargonidin-3-O-β-D-glucoside or cyanidin-3-O-β-D-glucoside, forming pelargonidin 3-O-β-D-p-coumaroylglucoside, pelargonidin 3-O-β-D-caffeoylglucoside and cyanidin 3-O-β-D-p-coumaroylglucoside and cyanidin 3-O-β-D-caffeoylglucoside, respectively. In addition and with comparable efficiency anthocyanidin 3-O-sambubioside, i.e. pelargonidin 3-O-β-D-sambubioside and cyanidin 3-O-β-D-sambubioside were accepted as substrates yielding pelargonidin 3-O-β-D-(p-coumaroyl)-sambubioside, pelargonidin 3-O-β-D-(caffeoyl)-sambubioside and cyanidin 3-O-β-D-(p-coumaroyl)-sambubioside and cyanidin 3-O-β-D-(caffeoyl)-sambubioside, respectively. In contrast, anthocyanidin 3,5-diglucoside or anthocyanidin 3-O-sambubioside 5-O-glucoside were not accepted as substrates. The molecular function of the anthocyanidin 3-O-glucoside and 3-O-sambubioside 6''-O-acyltransferase was supported by the observation that only genetic lines of Matthiola incana bearing the u+u+ wild type allele expressed acyltransferase activity and accumulated the corresponding acylated anthocyanidin 3-O-glucoside and - 3O-sambubioside in the flowers. The acyltransferase activity coincided with the accumulation pattern of the acylated anthocyanidine glucosides and reached its maximum between stage 4 (petals unrolled but not unfolded) and stage 5 (petals open).
6. pelargonidin 3-O-β-D-sambubioside + (E)-4-coumaroyl-CoA => pelargonidin 3-O-β-D-(4-coumaroyl)-sambubioside + coenzyme A (EC 2.3.1; RXN-16781)
   enzyme: pelargonidin 3-O-sambubioside 6''-O-p-coumaroyltransferase [Matthiola incana], gene not recorded (protein anthocyanidin glucoside 6''-O-acyltransferase); inhibited by zinc dichloride, copper sulfate, calcium chloride, iron(II) sulfate, zinc sulfate, p-chloromercuribenzoate. Note: The enzymatic activity of an anthocyanidin 3-O-glucoside and 3-O-sambubioside 6''-O-acyltransferase was detected in petals of Matthiola incana in genetic lines possessing the wildtype allele u+. The protein was extracted from petals of Matthiola incana (genetic line 06) and subjected to biochemical assays. It could be shown that the anthocyanidin 3-O-glucoside/3-O-sambubioside 6''-O-acyltransferase catalyzed the transfer of either 4-coumarate or trans-caffeate from the corresponding acyl-CoA donors to the 6''-position of the 3-O-glucose moiety of either pelargonidin-3-O-β-D-glucoside or cyanidin-3-O-β-D-glucoside, forming pelargonidin 3-O-β-D-p-coumaroylglucoside, pelargonidin 3-O-β-D-caffeoylglucoside and cyanidin 3-O-β-D-p-coumaroylglucoside and cyanidin 3-O-β-D-caffeoylglucoside, respectively. In addition and with comparable efficiency anthocyanidin 3-O-sambubioside, i.e. pelargonidin 3-O-β-D-sambubioside and cyanidin 3-O-β-D-sambubioside were accepted as substrates yielding pelargonidin 3-O-β-D-(p-coumaroyl)-sambubioside, pelargonidin 3-O-β-D-(caffeoyl)-sambubioside and cyanidin 3-O-β-D-(p-coumaroyl)-sambubioside and cyanidin 3-O-β-D-(caffeoyl)-sambubioside, respectively. In contrast, anthocyanidin 3,5-diglucoside or anthocyanidin 3-O-sambubioside 5-O-glucoside were not accepted as substrates. The molecular function of the anthocyanidin 3-O-glucoside and 3-O-sambubioside 6''-O-acyltransferase was supported by the observation that only genetic lines of Matthiola incana bearing the u+u+ wild type allele expressed acyltransferase activity and accumulated the corresponding acylated anthocyanidin 3-O-glucoside and - 3O-sambubioside in the flowers. The acyltransferase activity coincided with the accumulation pattern of the acylated anthocyanidine glucosides and reached its maximum between stage 4 (petals unrolled but not unfolded) and stage 5 (petals open).
   follows step 4

Identifier: PWY-7679
Pathway class: Metabolic Clusters; Anthocyanin Biosynthesis
Linked pathways: cyanidin-3-O-β-D-glucoside -> anthocyanin biosynthesis; pelargonidin-3-O-β-D-glucoside -> anthocyanin biosynthesis
Expected taxonomic range: Magnoliopsida
References: PMID 23395307, 25964787, 25015943, 24792223, 19554240, 21903230, 12951524, 16023157, 10845463, 8722092, 7766384, 11830144, 17425720

Summary:
There are two main pigments in plants conferring red and violet colors to flowers, i.e. anthocyanins (for instance see superpathway of anthocyanin biosynthesis (from cyanidin and cyanidin 3-O-glucoside) and betalains (see superpathway of betalain biosynthesis) which replace anthocyanins in the order Caryophyllales [PMID 23395307]. Anthocyanins are a group of vacuolar pigments which provide flower colors as attractant for pollinators and represent the single most important feature in ornamental plants [PMID 25964787, 25015943]. Detailed knowledge about the biosynthesis and modification of anthocyanins is one of the keys for creating true blue flower colors in roses and chrysanthemum which is currently one of the most ambitious breeding goals in horticulture [PMID 19554240, 21903230]. In addition, acylated anthocyanidin glucoside and -sambubioside exhibit light-resistance, are able to scavenge radicals [PMID 12951524] and are valued food colorants with antioxidant and chemoprotective properties. Glucosylation at the 3-O-position of the aglycon anthocyanins stabilizes the resulting anthocyanidin glucosides which are the prerequisite precursors for further decoration of the anthocyanidin skeleton via glycosylation, acylation and methylation (summarized in [PMID 24792223]). Anthocyanidins may occur as sambubioside, i.e. diglucosides which contain a xylose attached to the 2''-O-position of the 3-O-glucose moiety of anthocyanidins (see anthocyanidin sambubioside biosynthesis) and acylated derivatives thereof. Such acylated anthocyanidin glucosides and sambubiosides have been found in many plant families, most notably in the Brassicaceae, e.g. Matthiola incana [PMID 8722092, 7766384], Heliophila coronopifolia [PMID 21903230], and Orychophragmus violaceus [PMID 16023157]. Acylated anthocyanidin glucosides also occur in Perilla frutescens (Lamiaceae) [PMID 10845463] as intermediates in the shisonin biosynthesis and pelargonidin conjugates biosynthesis. In the pathway anthocyanidin modification (Arabidopsis), acylated anthocyanidin 3-O-glucosides and 3-O-sambubiosides are involved in the biosynthetic sequence towards the major anthocyanin in Arabidopsis, i.e. A11 [PMID 11830144, 17425720]. The anthocyanidin glucoside 6''-O-acyltransferase identified in petals of various genetic lines of Matthiola incana catalyzed the transfer of either 4-coumarate or trans-caffeate from the corresponding acyl-CoA donors to the 6''-position of the 3-O-glucose moiety of either pelargonidin-3-O-β-D-glucoside or cyanidin-3-O-β-D-glucoside, forming pelargonidin 3-O-β-D-p-coumaroylglucoside, pelargonidin 3-O-β-D-caffeoylglucoside and cyanidin 3-O-β-D-p-coumaroylglucoside and cyanidin 3-O-β-D-caffeoylglucoside, respectively. In addition and with comparable efficiency anthocyanidin 3-O-sambubioside, i.e. pelargonidin 3-O-β-D-sambubioside and cyanidin 3-O-β-D-sambubioside were accepted as substrates yielding pelargonidin 3-O-β-D-(p-coumaroyl)-sambubioside, pelargonidin 3-O-β-D-(caffeoyl)-sambubioside and cyanidin 3-O-β-D-(p-coumaroyl)-sambubioside and cyanidin 3-O-β-D-(caffeoyl)-sambubioside, respectively. The acyltransferase activity coincided with the accumulation pattern of the acylated anthocyanidine glucosides and reached its maximum between stage 4 (petals unrolled but not unfolded) and stage 5 (petals open).
